One subsystem of Salb-GEM, a genome-scale metabolic model of Streptomyces albus J1074: 1 reaction and 1 gene.
The model file names no subsystems; reactions are grouped by the subsystem or pathway that their identifiers have in BiGG, VMH, KEGG or MetaCyc, so a group may be only a fragment of its pathway.

1. Hydrogen-sulfide:ferredoxin oxidoreductase, EC 1.8.7.1
   6 Oxidized ferredoxin + 3 H2O + Hydrogen sulfide <=> 6 Reduced ferredoxin + 8 H+ + Sulfite  (cytoplasm)
   Genes: XNR_0710
   Note: Included by getModelFromHomology

Subsystem: Sulfur Cysteine and methionine metabolism